Serotonergic Regulation of Hepatic Energy Metabolism
Serotonergic Regulation of Hepatic Energy Metabolism. Jiwon Park, et al. Endocrinol Metab (Seoul). 2021 Dec;36(6):1151-1160. PMC8743581, F2

Metabolic functions of 5-hydroxytryptamine (5-HT) in liver. Most peripheral 5-HTs are derived from enterochromaffin cells of the gut. 5-HT regulates hepatic fibrosis in hepatic stellate cells (HSCs) by activating HSC-produced transforming growth factor (TGF)-signaling. Through the 5-HT2B receptor, 5-HT promotes gluconeogenesis in hepatocytes by increasing the activity of fructose 1,6-bisphosphatase (FBPase) and glucose 6-phosphatase (G6pase). 5-HT2B receptor signaling also inhibits glucose uptake by promoting the breakdown of glucose transporter 2 (GLUT2). The activation of the sterol-regulatory-element-binding protein 1 (SREBP1) signaling pathway by the 5-HT2A receptor increases lipogenesis in the liver. ERK1/2, extracellular signal–regulated protein kinase.

Possible Homo sapiens genes, matched automatically to the figure's text: JUND, MAPK3, MAPK1, HTR2A, HTR2B, SLC2A2, G6PC1, G6PC2, G6PC3, SREBF1
